Human T-cell leukemia virus 1 (HTLV-1)
KEGG network variation map nt06160, Homo sapiens
Category: Disease view; Viral infection

Members
* EGF-EGFR-PI3K-NFKB signaling pathway (N00390): EGF -> EGFR -> PI3K -> PIP3 -> AKT -> IKK -> NFKBIA -> NFKB
* HTLV-1 Tax to EGFR-PI3K-NFKB signaling pathway (N00501): TAX -> PI3K
* PTEN-PIP3-AKT signaling pathway (N00220): PTEN -| PIP3 -> AKT
* HTLV-1 Tax to PTEN-PIP3-AKT signaling pathway (N00502): TAX -| DLG1 -> PTEN
* TGF-beta signaling pathway (N00063): TGFB -> (TGFBR2+TGFBR1) -> (SMAD2,SMAD3) == SMAD4
* HTLV-1 Tax to TGF-beta signaling pathway (N00507): TAX -| (SMAD2,SMAD3)
* Cytokine-Jak-STAT signaling pathway (N00053): Cytokine -> Receptor -> JAK -> STAT => PIM1
* HTLV-1 p12 to Jak-STAT signaling pathway (N00491): P12 -> IL2RB/G -> JAK1/3 -> STAT5 => IL2
* BCR-PLCG-Calcineurin signaling pathway (N00487): IGH -> (LYN,SYK) -> (BTK,BLNK) -> PLCG2 -> IP3 -> Ca2+ -> CALM == CN -> NFAT
* HTLV-1 p12 to calcineurin signaling pathway (N00490): P12 == (CALR,CANX) -> Ca2+
* TNF-JNK signaling pathway (N00446): TNF -> TNFRSF1A -> (RIPK1+TRADD+TRAF2/5) -> (TAK1+TAB1/2) -> MKK4/7 -> JNK -> AP1
* HTLV-1 Tax to TNF-JNK signaling pathway (N00503): TAX -> (MAPK8,MAPK9,MAPK10) -> JUN => MMP7
* TNF-NFKB signaling pathway (N00151): TNF -> TNFRSF1A -> (RIPK1+TRADD+TRAF2/5) -> (TAB1/2/3+TAK1) -> IKK -> NFKBIA -> NFKB
* HTLV-1 Tax to NFKB signaling pathway (N00504): TAX -> IKK -> NFKBIA -> NFKB
* CD40-NFKB signaling pathway (N00505): CD40LG -> CD40 -> (TRAF2+TRAF3) -> NIK -> IKKA -> (NFKB2+RELB)
* HTLV-1 Tax to CD40-NFKB signaling pathway (N00506): TAX == IKBKG -> IKKA -> (NFKB2+RELB)
* Antigen processing and presentation by MHC class I molecules (N00363): TAP1/2 == TAPBP == (PDIA3+CALR) -> (MHCI+B2M)
* HTLV-1 p12 to antigen processing and presentation by MHC class I molecules (N00492): P12 -| (MHCI+B2M)
* p16-Cell cycle G1/S (N00069): CDKN2A -| (CCND+CDK4/6) -> RB1 // E2F
* HTLV-1 Tax to p16-cell cycle G1/S (N00494): TAX -| CDKN2A
* p15-Cell cycle G1/S (N00090): (MYC+MAX) -| ZBTB17 => CDKN2B -| (CCND+CDK4/6) -> RB1 // E2F
* HTLV-1 Tax to p15-cell cycle G1/S (N00495): TAX -| CDKN2B
* ATR-p21-Cell cycle G2/M (N00499): (ATM,ATR) -> CHEK1 -> TP53 => CDKN1A -| (CDK1+CCNB)
* HTLV-1 Tax to p21-cell cycle G2/M (N00500): TAX -| CHEK1
* Spindle assembly checkpoint signaling (N00493): MAD1L1 -> (MAD2L1/2+BUB1B+BUB3) -| (ANAPC+CDC20) -| PTTG -| ESPL1
* HTLV-1 Tax to spindle assembly checkpoint signaling (N00222): TAX -| MAD1L1
* HTLV-1 Tax to spindle assembly checkpoint signaling (N00221): TAX -> (ANAPC+CDC20) -| PTTG -| ESPL1
* HTLV-1 p30II to c-myc-mediated transcription (N00489): P30II -> (MYC+TRRAP+KAT5) => CCND2
* HTLV-1 Tax to p21-cell cycle G1/S (N00497): TAX -| TP53 => CDKN1A -| (CDK2+CCNE) -> RB1 // E2F
* HTLV-1 Tax to p21-cell cycle G1/S (N00498): TAX -| CDKN1A -| (CDK2+CCNE) -> RB1 // E2F
* HTLV-1 Tax to NFY-mediated transcription (N00508): TAX -> NFYB => MHCII
* HTLV-1 Tax to SRF-mediated transcription (N00509): TAX -> SRF => (FOS,FOSL1,EGR1,EGR2)
* HTLV-1 Tax to CREB-mediated transcription (N00510): TAX -> CREB3 => CCND1
* HTLV-1 Tax to E47-mediated transcription (N00511): TAX -| E47 => (POLB,LCK,BAX,CDKN2C)
* HTLV-1 Tax to c-myc-mediated transcription (N00512): TAX -| MYC => TERT

Diseases
* Adult T-cell leukemia (H00009)

Cross-references
* PATH: hsa05166
* GN: T40003
